Targeting of BCR and PI3K/AKT signaling as therapeutic strategy in CLL
TCL1 transgenic mouse model as a tool for the study of therapeutic targets and microenvironment in human B-cell chronic lymphocytic leukemia. A Bresin, et al. Cell Death Dis. 2016 Jan;7(1):e2071. PMC4816192, F1

Targeting of BCR and PI3K/AKT signaling as therapeutic strategy in CLL. BCR signaling has a major role in the development of CLL. After antigen ligation on BCR, three main protein tyrosine kinases, LYN, SYK and BTK, are activated. PLC2 and PI3K are important downstream effectors of BCR signaling. PI3K activates downstream kinases such as AKT, which in turn induces NFkB and mTOR routes. Activation of PLC2 leads to the release of intracellular Ca2+ and activation of PKC, both of which are crucial for the activation of mitogen-activated protein kinases (MAPKs), such as ERK, c-JUN NH2-terminal kinase (JNK) and p38 MAPK and transcription factors, including NFκB. PI3K/AKT pathway can be induced also by tyrosine kinase receptors such as IGFR1 and ROR1. TCL1 enhances AKT signal and can sustain activation of the BCR downstream factors SYK and LYN by indirect inhibition of the phosphatase PTPROt. Red symbols and letters indicate new therapeutic targets as discussed in the text

Automatic matches of the figure's words to Homo sapiens gene names (unchecked): ROR1, IGF1R, BCR, LYN, PLCG2, BLNK, SYK, MTOR
Automatic matches of the figure's words to Mus musculus gene names (unchecked): Ror1, Igf1r, Bcr, Lyn, Plcg2, Blnk, Syk, Tcl1, Mtor, ras
